MIR4438 (Homo sapiens): relations recorded in Comparative Toxicogenomics Database

MIR4438 is affected by decabromodiphenyl ether [PMID 34166751].